MNXR164310: 2-acylglycerol O-acyltransferase

Reaction: 2-(9Z-octadecenoyl)-glycerol (MNXM12267) + an acyl-CoA (MNXM729253) = CoA (MNXM727276) + a 1-acyl,2-oleoyl-sn-glycerol (MNXM743727)
Not balanced or not checked.
Compounds:
- 2-(9Z-octadecenoyl)-glycerol (MNXM12267; chebi:73990), C21H40O4, charge 0, SMILES CCCCCCCC/C=C\CCCCCCCC(=O)OC(CO)CO
- an acyl-CoA (MNXM729253; metacycM:ACYL-COA), C22H31N7O17P3S*, charge -4, SMILES [*]C(=O)SCCNC(=O)CCNC(=O)[C@H](O)C(C)(C)COP(=O)([O-])OP(=O)([O-])OC[C@H]1O[C@@H](N2C=NC3=C2N=CN=C3N)[C@H](O)[C@@H]1OP(=O)([O-])[O-]
- CoA (MNXM727276; chebi:57287), C21H32N7O16P3S, charge -4, SMILES CC(C)(COP(=O)([O-])OP(=O)([O-])OC[C@H]1O[C@@H](N2C=NC3=C2N=CN=C3N)[C@H](O)[C@@H]1OP(=O)([O-])[O-])[C@@H](O)C(=O)NCCC(=O)NCCS
- a 1-acyl,2-oleoyl-sn-glycerol (MNXM743727; metacycM:1-acyl-2-oleoyl-glyceride), C22H39O5*, charge 0, SMILES [*]C(=O)OC[C@H](CO)OC(=O)CCCCCCC/C=C\CCCCCCCC
EC numbers: 2.3.1.22 (2-acylglycerol O-acyltransferase)

The same reaction in each source database:
- MetaCyc RXN-19427: 2-oleoylglycerol + an acyl-CoA => a 1-acyl,2-oleoyl-sn-glycerol + coenzyme A
